fenamic acid
Mus musculus, Comparative Toxicogenomics Database, MeSH C001209

Fenamic acid results in decreased activity of protein:
- Cftr (PMID 15986093)

Interactions in context:
- ADAM17 results in increased susceptibility to fenamic acid (PMID 12147693)
- fenamic acid inhibits the reaction [TNF protein results in increased transport of Chlorides] (PMID 10783394)

Effects on cell and tissue processes:
- fenamic acid inhibits the reaction [TNF protein results in increased chloride transmembrane transport], in Hepatocytes, Cell Line (PMID 10783394)
- fenamic acid inhibits the reaction [[TNF protein co-treated with Dactinomycin] results in increased positive regulation of apoptotic process], in Hepatocytes, Cell Line (PMID 10783394)
